MNXR188331: Lysine racemase

Reaction: D-Lysine (MNXM1104802) = L-lysine (MNXM1364268)
Not balanced or not checked.
Compounds:
- D-Lysine (MNXM1104802; biggM:lys__D)
- L-lysine (MNXM1364268; chebi:32551), C6H15N2O2, charge 1, SMILES [NH3+]CCCC[C@H]([NH3+])C(=O)[O-]
EC numbers: 5.1.1.5 (lysine racemase); 5.1.1.9 (arginine racemase)

The same reaction in each source database:
- BiGG LYSRC (Lysine racemase): D-Lysine = L-Lysine
